Differential NVOAs in the biosynthesis of phenylpropanoids pathway
Effects of different selenium fertilizer types and dosages on non-volatile organic acids and aroma substances of flue-cured tobacco. Wanhui Jiang, et al. Front Plant Sci. 2025;16(NA). PMC12412258, F5

Differential NVOAs in the biosynthesis of phenylpropanoids pathway. The content of the substance in the figure is standardized by Z-score, distinguished by different colors. The color of the square (from blue to red) indicates the significant level of the NVOAs in the data. Each square represents CK, SS3, OS3 and NS3 from left to right in sequence
